# ribosome biogenesis protein SLX9
KEGG ortholog K14804
Symbol: SLX9

## Functional classification
- KEGG Orthology (KO) > Brite Hierarchies > Protein families: genetic information processing > Ribosome biogenesis
- Ribosome biogenesis > Eukaryotic type > Pre-40S particles > Other pre-40S particles

## Genes in model organisms
- Saccharomyces cerevisiae (budding yeast): SLX9

## References
- Bax R et al. Slx9p facilitates efficient ITS1 processing of pre-rRNA in Saccharomyces cerevisiae. RNA 12:2005-13 (2006) doi:10.1261/rna.159406
